# PreQ1 regulon

Organism: Anoxybacillus flavithermus WK1
Source: RegPrecise 3
Regulator type: RNA regulatory element
Size: 3 genes in 1 operons
Method: comparative genomics reconstruction; positions are relative to the first gene's start codon

Regulated operons:
- queC-queD-queE. Element: CGTAGGAGAGGTTCT... at -122 (score 40.1). Genes: queC (Aflv_1971): Queuosine Biosynthesis QueC ATPase; queD (Aflv_1970): Queuosine biosynthesis QueD, PTPS-I; queE (Aflv_1969): Queuosine Biosynthesis QueE Radical SAM.

Biological process: Queuosine biosynthesis
Effector: Pre-queuosine1
Regulator family: RF00522
Regulog: PreQ1 - Bacillales
